# LTB4R
Organism: Homo sapiens
Protein name: Leukotriene B4 receptor 1

Ligands in cell-cell communication lists:
1. 12-Keto-leukotriene B4: listed by MEBOCOST, MetaLinksDB; metabolite receptor; metabolite activation; metabolite binding; score 814
2. 20-Hydroxy-leukotriene B4: listed by MEBOCOST, MetaLinksDB; metabolite receptor; metabolite activation; metabolite binding; score 837
3. 6-trans-Leukotriene B4: listed by MEBOCOST, MetaLinksDB; metabolite receptor; metabolite binding; score 468
4. LTA4H (Leukotriene A-4 hydrolase): listed by OmniPath ligrecextra, Pavlicev 2017; PMID 33753496
5. Leukotriene B4: listed by MEBOCOST, MetaLinksDB; metabolite receptor; metabolite activation; metabolite binding; score 998
6. (-)-Morphine: listed by MetaLinksDB; metabolite binding; score 382
7. 12oxoLTB4 (made or released through PTGR1): listed by CellChatDB v2; 12oxoLTB4 signalling; non-protein signaling; PMID 33037399
8. 12oxoLeukotrieneB4 (made or released through PTGR1): listed by CellPhoneDB v5; Signaling by Lipoxin/Leukotriene; ligand-receptor
9. 2-Arachidonyl Glycerol ether: listed by MetaLinksDB; metabolite binding; score 205
10. 20-Carboxy-leukotriene B4: listed by MetaLinksDB; metabolite binding; score 825
11. AGT (Angiotensinogen): listed by NicheNet v1; predicted
12. AVP (Vasopressin-neurophysin 2-copeptin): listed by NicheNet v1; predicted
13. Acetaldehyde: listed by MetaLinksDB; metabolite binding; score 322
14. Acetylcholine: listed by MetaLinksDB; metabolite activation; score 921
15. Adenosine: listed by MetaLinksDB; metabolite binding; score 237
16. Alfentanil: listed by MetaLinksDB; metabolite binding; score 273
17. Amitriptyline: listed by MetaLinksDB; metabolite binding; score 286
18. Amoxapine: listed by MetaLinksDB; metabolite binding; score 214
19. Amphetamine: listed by MetaLinksDB; metabolite binding; score 381
20. Anandamide: listed by MetaLinksDB; metabolite binding; score 275
21. CCK (Cholecystokinin): listed by NicheNet v1; predicted
22. Carvedilol: listed by MetaLinksDB; metabolite binding; score 274
23. Chlorpromazine: listed by MetaLinksDB; metabolite binding; score 267
24. Ciprofloxacin: listed by MetaLinksDB; metabolite binding; score 282
25. Clenbuterol: listed by MetaLinksDB; metabolite binding; score 276
26. Cyclohexylamine: listed by MetaLinksDB; metabolite binding; score 307
27. D-Mannose: listed by MetaLinksDB; metabolite binding; score 322
28. Desipramine: listed by MetaLinksDB; metabolite binding; score 280
29. Dopamine: listed by MetaLinksDB; metabolite binding; score 361; score 360
30. EDN1 (Endothelin-1): listed by NicheNet v1; predicted
31. EDN2 (Endothelin-2): listed by NicheNet v1; predicted
32. EDN3 (Endothelin-3): listed by NicheNet v1; predicted
33. F2 (Prothrombin): listed by NicheNet v1; predicted
34. GAST (Gastrin): listed by NicheNet v1; predicted
35. GCG (Pro-glucagon): listed by NicheNet v1; predicted
36. GHRL (Appetite-regulating hormone): listed by NicheNet v1; predicted
37. GNRH1 (Progonadoliberin-1): listed by NicheNet v1; predicted
38. GRP (Gastrin-releasing peptide): listed by NicheNet v1; predicted
39. Glycine: listed by MetaLinksDB; metabolite binding; score 283
40. HCRT (Hypocretin neuropeptide precursor): listed by NicheNet v1; predicted
41. Histamine: listed by MetaLinksDB; metabolite binding; score 949; metabolite activation
42. LTB4 (made or released through LTA4H): listed by CellChatDB v2; CysLTs signalling; non-protein signaling; PMID 33753496
43. Leukotriene B5: listed by MetaLinksDB; metabolite binding; score 600
44. LeukotrieneB4 (made or released through LTA4H): listed by CellPhoneDB v5; Signaling by Lipoxin/Leukotriene; ligand-receptor
45. NMB (Neuromedin-B): listed by NicheNet v1; predicted
46. NPFF (Pro-FMRFamide-related neuropeptide FF): listed by NicheNet v1; predicted
47. NTS (Neurotensin/neuromedin N): listed by NicheNet v1; predicted
48. Norepinephrine: listed by MetaLinksDB; metabolite binding; score 922
49. Nortriptyline: listed by MetaLinksDB; metabolite binding; score 286
50. OXT (Oxytocin-neurophysin 1 proprotein): listed by NicheNet v1; predicted
51. Oxymetazoline: listed by MetaLinksDB; metabolite binding; score 270
52. PA(16:0/16:0): listed by MetaLinksDB; metabolite binding; score 322
53. PE(16:0/16:0): listed by MetaLinksDB; metabolite binding; score 322
54. PMCH (Pro-MCH): listed by NicheNet v1; predicted
55. PROK1 (Prokineticin-1): listed by NicheNet v1; predicted
56. PTGR1 (Prostaglandin reductase 1): listed by OmniPath ligrecextra; PMID 33037399
57. Palmitic acid: listed by MetaLinksDB; metabolite binding; score 945; metabolite activation
58. Polyoxyethylene 40 monostearate: listed by MetaLinksDB; metabolite binding; score 287
59. Pranlukast: listed by MetaLinksDB; metabolite binding; score 800
60. Prazosin: listed by MetaLinksDB; metabolite binding; score 366
61. Prostaglandin E1: listed by MetaLinksDB; metabolite binding; score 271
62. Prostaglandin E2: listed by MetaLinksDB; metabolite binding; score 940
63. QRFP (Orexigenic neuropeptide QRFP): listed by NicheNet v1; predicted
64. Retinal: listed by MetaLinksDB; metabolite binding; score 322
65. SAA1 (Serum amyloid A-1 protein): listed by NicheNet v1; predicted
66. Serotonin: listed by MetaLinksDB; metabolite binding; score 928
67. TRH (Pro-thyrotropin-releasing hormone): listed by NicheNet v1; predicted
68. Tamsulosin: listed by MetaLinksDB; metabolite binding; score 325
69. Thioproperazine: listed by MetaLinksDB; metabolite binding; score 275
70. Thromboxane A2: listed by MetaLinksDB; metabolite inhibition; score 927
71. Thymidine: listed by MetaLinksDB; metabolite binding; score 205
72. Trazodone: listed by MetaLinksDB; metabolite binding; score 209
73. Trehalose: listed by MetaLinksDB; metabolite binding; score 322
74. UTS2 (Urotensin-2): listed by NicheNet v1; predicted
75. UTS2B (Urotensin-2B): listed by NicheNet v1; predicted
76. Uridine 5'-diphosphate: listed by MetaLinksDB; metabolite binding; score 917
77. Valsartan: listed by MetaLinksDB; metabolite binding; score 417; metabolite activation
78. XCL1 (Lymphotactin): listed by NicheNet v1; predicted
79. XCL2 (Cytokine SCM-1 beta): listed by NicheNet v1; predicted
80. beta-Ionone: listed by MetaLinksDB; metabolite binding; score 322